MNXR205517: reaction in the MetaNetX namespace

Reaction: 10 NADH (MNXM10) + 5 FADH2 (MNXM1105762) + No description (MNXM1581076) = (7Z,10Z,13Z,16Z,19Z)-docosapentaenoyl-CoA (MNXM1104511) + 5 FAD (MNXM1364149) + 10 CoA (MNXM727276) + 10 NAD(+) (MNXM8) + 10 H2O (WATER)
Not balanced or not checked.
Compounds:
- NADH (MNXM10; chebi:57945), C21H27N7O14P2, charge -2, SMILES NC(=O)C1=CN([C@@H]2O[C@H](COP(=O)([O-])OP(=O)([O-])OC[C@H]3O[C@@H](N4C=NC5=C4N=CN=C5N)[C@H](O)[C@@H]3O)[C@@H](O)[C@H]2O)C=CC1
- FADH2 (MNXM1105762; chebi:58307), C27H33N9O15P2, charge -2, SMILES CC1=CC2=C(C=C1C)N(C[C@H](O)[C@H](O)[C@H](O)COP(=O)([O-])OP(=O)([O-])OC[C@H]1O[C@@H](N3C=NC4=C3N=CN=C4N)[C@H](O)[C@@H]1O)C1=C(N2)C(=O)NC(=O)N1
- No description (MNXM1581076; vmhM:1accoa)
- (7Z,10Z,13Z,16Z,19Z)-docosapentaenoyl-CoA (MNXM1104511; chebi:73870), C43H64N7O17P3S, charge -4, SMILES CC/C=C\C/C=C\C/C=C\C/C=C\C/C=C\CCCCCC(=O)SCCNC(=O)CCNC(=O)[C@H](O)C(C)(C)COP(=O)([O-])OP(=O)([O-])OC[C@H]1O[C@@H](N2C=NC3=C2N=CN=C3N)[C@H](O)[C@@H]1OP(=O)([O-])[O-]
- FAD (MNXM1364149; chebi:57692), C27H33N9O15P2, charge 0, SMILES CC1=CC2=C(C=C1C)N(C[C@H](O)[C@H](O)[C@H](O)COP(=O)(O)OP(=O)(O)OC[C@H]1O[C@@H](N3C=NC4=C3N=CN=C4N)[C@H](O)[C@@H]1O)C1=NC(=O)NC(=O)C1=N2
- CoA (MNXM727276; chebi:57287), C21H32N7O16P3S, charge -4, SMILES CC(C)(COP(=O)([O-])OP(=O)([O-])OC[C@H]1O[C@@H](N2C=NC3=C2N=CN=C3N)[C@H](O)[C@@H]1OP(=O)([O-])[O-])[C@@H](O)C(=O)NCCC(=O)NCCS
- NAD(+) (MNXM8; chebi:57540), C21H26N7O14P2, charge -1, SMILES NC(=O)C1=CC=C[N+]([C@@H]2O[C@H](COP(=O)([O-])OP(=O)([O-])OC[C@H]3O[C@@H](N4C=NC5=C4N=CN=C5N)[C@H](O)[C@@H]3O)[C@@H](O)[C@H]2O)=C1
- H2O (WATER; mnx:WATER), H2O, charge 0, SMILES [H]O[H]

The same reaction in each source database:
- VMH HMR_3429: 10 Water + 10 Nicotinamide adenine dinucleotide + 10 Coenzyme A + 5 Flavin adenine dinucleotide oxidized + clupanodonyl CoA => 10 h + 10 Nicotinamide adenine dinucleotide - reduced + 1accoa + 5 Flavin adenine dinucleotide reduced
